Regulon: PipR regulon
Species: Streptococcus gallolyticus UCN34
Database: RegPrecise 3
Biological process: Phage infection protein
Regulator family: TetR
Regulator locus tag: GALLO_2231
Regulog: PipR - Streptococcaceae
Regulator type: Transcription factor
Size: 2 genes in 2 operons
Method: comparative genomics reconstruction; positions are relative to the first gene's start codon

Regulated operons:
- pipR. Sites: TTTGGACACAGTGTTCAAA at -119 (score 5.9); TTTGGACACTCTGTCTAAA at -40 (score 6). Genes: pipR (GALLO_2231): Transcriptional regulator, TetR family.
- pip. Sites: TTTAGACAGAGTGTCCAAA at -110 (score 6); TTTGAACACTGTGTCCAAA at -31 (score 5.9). Genes: pip (GALLO_2230): Phage infection protein.
